Compound: Pelargonidin 3-O-rutinoside
KEGG compound C12644

## Properties
  Formula: C27H31O14
  Exact mass: 579.1714
  Mol weight: 579.53

## Reactions
  Pelargonidin 3-O-glucoside + UDP-L-rhamnose <=> Pelargonidin 3-O-rutinoside + UDP (R06802, EC 2.4.1.-)
  Pelargonidin 3-O-rutinoside + UDP-glucose <=> Pelargonidin 3-O-rutinoside 5-O-beta-D-glucoside + UDP (R06803, EC 2.4.1.116)

## Pathways
  Anthocyanin biosynthesis (map00942)

## Classification
  Lipids > PK  Polyketides > PK12 Flavonoids > PK1201 Anthocyanidins
  Phytochemical compounds > Flavonoids > Flavonoids > Anthocyanidins and anthocyanins
  Glycosides > O-glycosides > Anthocyanin glycosides > Glycosylated pelargonidin
  Dietary phytochemicals [br08012.html] > Flavonoids

## Cross-references
  PubChem: 583034
  ChEBI: 31968
  LIPIDMAPS: LMPK12010021
  NIKKAJI: J947.541I
